Organism: Homo sapiens

Complexes listed under this subunit:
- [this subunit] x3, MYT1 x3 [PDB; PDB:7q45]
- [this subunit] x3, PCM1 x3 [PDB; PDB:7q46]
- [this subunit] x3, UBE3A x3 [PDB; PDB:7q41]
- [this subunit] x3, BAZ2B x3 [PDB; PDB:7q42]
- [this subunit] x3, USP35 x3 [PDB; PDB:7q44]
- [this subunit] x3, DOCK10 x3 [PDB; PDB:7q43]
- HT_SC_Cluster334: [this subunit], ADA, MAPDA [Compleat]
- [this subunit] x3 [PDB; PDB:6ww3, PDB:4l1m, PDB:6ww4, PDB:7q40]

Subunit: HERC2